MNXR175353: Phytoceramidase

Reaction: (4R)-hydroxysphinganine (MNXM1104918) + Carboxylates (MNXM496984) = Phytoceramides (MNXM680584) + H2O (WATER)
Not balanced or not checked.
EC numbers: 3.5.1.23 (ceramidase)

The same reaction in each source database:
- ModelSEED rxn19282 (Phytoceramidase; CERAMIDASE-YEAST-RXN.c): H2O + Phytoceramides = Phytosphingosine + Carboxylates
